A drug

Properties
  Formula: C6H14N4O2. C5H9NO4. xH2O
  Component: L-Arginine hydrochloride, L-Glutamic acid, Water

Efficacy
  Antihyperammonemic

The drug described above: L-Arginine L-glutamate hydrate (JAN)
KEGG drug D10204

Cross-references
  PubChem: 163312235
